Left side:
- Co(2+) [cobalt(2+)] (outside): CHEBI:48828; formula Co, charge 2; SMILES [Co+2]
- H(+) [hydron] (outside): CHEBI:15378; formula H, charge 1; SMILES [H+]
Right side:
- Co(2+) [cobalt(2+)] (inside): CHEBI:48828; formula Co, charge 2; SMILES [Co+2]
- H(+) [hydron] (inside): CHEBI:15378; formula H, charge 1; SMILES [H+]
Reaction SMILES (left to right): [Co+2].[H+]>>[Co+2].[H+]
Status: approved, transport across a membrane, chemically balanced.

Enzymes curated in Swiss-Prot (3 proteins, 3 organisms):
- Homo sapiens (Human): SLC11A2, Natural resistance-associated macrophage protein 2 (P49281; experimental; PMID:17109629)
- Mus musculus (Mouse): Slc11a2, Natural resistance-associated macrophage protein 2 (P49282; experimental; PMID:16475818)
- Rattus norvegicus (Rat): Slc11a2, Natural resistance-associated macrophage protein 2 (O54902; experimental; PMID:9242408)

Literature: PMID:22736759, PMID:9242408

These participants make up RHEA:73035: Co(2+)(out) + H(+)(out) = Co(2+)(in) + H(+)(in)
